A biochemical reaction

Equation
Apigenin 7-O-beta-D-glucoside + UDP-L-rhamnose <=> Apigenin 7-O-neohesperidoside + UDP

Compounds
- UDP (C00015, C9H14N2O12P2)
- UDP-L-rhamnose (C02199, C15H24N2O16P2)
- Apigenin 7-O-beta-D-glucoside (C04608, C21H20O10)
- Apigenin 7-O-neohesperidoside (C12627, C27H30O14)

Substrate-product pairs
- UDP / UDP-L-rhamnose (RC00005)
- Apigenin 7-O-beta-D-glucoside / Apigenin 7-O-neohesperidoside (RC00049)

Pathways
- Flavone and flavonol biosynthesis (map00944)

The reaction described above: UDP-L-rhamnose:apigenin 7-O-beta-D-glucoside 2''-O-beta-L-rhamnosyltransferase
KEGG reaction R06826

Enzymes
- flavanone 7-O-glucoside 2''-O-beta-L-rhamnosyltransferase (EC 2.4.1.236)

Orthologs
- flavanone 7-O-glucoside 2''-O-beta-L-rhamnosyltransferase (C12RT1, K13080)

Comment
- flavanone 7-O-glucoside 2''-O-beta-L-rhamnosyltransferase
